Organism: Mus musculus

Receptors in cell-cell communication lists:
- Cd226 (CD226 antigen): listed by LIANA mouse consensus, NicheNet v1
- Icam1 (Intercellular adhesion molecule 1): listed by ConnectomeDB2025, NicheNet v1; most lists have ligand and receptor the other way round; inferred from the human pair; PMID 1980124
- Ager (Advanced glycation end product-specific receptor): listed by ConnectomeDB2025; inferred from the human pair; PMID 14623906
- Egfr (Epidermal growth factor receptor): listed by NicheNet v1; predicted
- F11r (Junctional adhesion molecule A): listed by NicheNet v1; predicted
- Icam2 (Intercellular adhesion molecule 2): listed by NicheNet v1; most lists have ligand and receptor the other way round; predicted
- Itgad (Integrin alpha-D): listed by NicheNet v1; predicted
- Itgal (Integrin alpha-L): listed by NicheNet v1; predicted
- Itgam (Integrin alpha-M): listed by NicheNet v1; predicted
- Itgax (Integrin alpha-X): listed by NicheNet v1; predicted
- Jam3 (Junctional adhesion molecule C): listed by NicheNet v1; predicted
- Plaur (Urokinase plasminogen activator surface receptor): listed by NicheNet v1; predicted
- Ptch1 (Protein patched homolog 1): listed by NicheNet v1; predicted
- Ptch2 (Protein patched homolog 2): listed by NicheNet v1; predicted
- Thy1 (Thy-1 membrane glycoprotein): listed by LIANA mouse consensus

Ligand: Itgb2
Protein name: Integrin beta-2